MUTS homologs
Signalling relations curated in SPIKE. Organism: Homo sapiens.

- Family with members: MSH2, MSH3, MSH4, MSH5, MSH6